SPP1: pathway-derived functional interactions
Reactome functional interaction network. Organism: Homo sapiens.

- SPP1 acts on [activation, same reaction] SYK.
- SPP1 acts on [activation] AKT1, BCAR1, MAP3K1, MAP3K14, PTK2B.
- SPP1 acts on and is acted on by [activation, catalysis, same complex, shared input] FAM20C.
- SPP1 is acted on by [activation] FAM20A.
- SPP1 is acted on by [catalysis] MMP3, MMP7.
- SPP1 is functionally linked, without direction, to [same complex, shared input] CD44, ITGA4, ITGA5, ITGA8, ITGA9, ITGAV, ITGB1, ITGB3, ITGB5, PDGFA, PDGFB.